Ndufs7 (MGI:MGI:1922656)
Organism: Mus musculus
Type: Gene Ontology causal activity model

Other statements:
- Ndufs7 (located in mitochondrial inner membrane) [PMID 12865426]
- Ndufs7 (located in mitochondrion (part of brain)) [PMID 14651853]
- Ndufs7 (located in mitochondrion (part of heart)) [PMID 14651853]
- Ndufs7 (located in mitochondrion (part of liver)) [PMID 14651853]
- Ndufs7 (located in mitochondrion (part of metanephros)) [PMID 14651853]
- Ndufs7 (located in mitochondrion) [PMID 18614015]